RHEA:63136: alkylcobalamin dealkylase

Enzyme classification: EC 2.5.1.151, alkylcobalamin dealkylase
Equation: apo-[alkylcobalamin reductase] + adenosylcob(III)alamin + glutathione = S-adenosylglutathione + cob(I)alamin-[alkylcobalamin reductase] + H(+)
Left side:
- apo-[alkylcobalamin reductase]: GENERIC:14731; reactive part an L-alpha amino acid residue (CHEBI:83228)
- adenosylcob(III)alamin [cobamamide]: CHEBI:18408; formula C72H100CoN18O17P, charge 0; SMILES CC1=C2N3[C@@H]4[C@H](CC(N)=O)[C@@]2(C)CCC(=O)NC[C@@H](C)OP(=O)([O-])O[C@H]2[C@@H](O)[C@H](O[C@@H]2CO)n2c[n+](c5cc(C)c(C)cc52)[Co-3]325(C[C@H]3O[C@@H](n6cnc7c(N)ncnc76)[C@H](O)[C@@H]3O)[N+]3=C1[C@@H](CCC(N)=O)C(C)(C)C3=CC1=[N+]2C(=C(C)C2=[N+]5[C@]4(C)[C@@](C)(CC(N)=O)[C@@H]2CCC(N)=O)[C@@](C)(CC(N)=O)[C@@H]1CCC(N)=O
- glutathione [glutathionate(1−)]: CHEBI:57925; formula C10H16N3O6S, charge -1; SMILES [NH3+][C@@H](CCC(=O)N[C@@H](CS)C(=O)NCC(=O)[O-])C(=O)[O-]
Right side:
- S-adenosylglutathione [S-adenosylglutathione(1−)]: CHEBI:146184; formula C20H27N8O9S, charge -1; SMILES Nc1ncnc2c1ncn2[C@@H]1O[C@H](CSC[C@H](NC(=O)CC[C@H]([NH3+])C(=O)[O-])C(=O)NCC(=O)[O-])[C@@H](O)[C@H]1O
- cob(I)alamin-[alkylcobalamin reductase]: GENERIC:14730; reactive part cob(I)alamin (CHEBI:60488, position A); reactive part an L-alpha amino acid residue (CHEBI:83228, position B)
- H(+) [hydron]: CHEBI:15378; formula H, charge 1; SMILES [H+]
Reaction SMILES (left to right): *N[C@@H](*)C(*)=O.[H][C@]12[C@H](CC(N)=O)[C@@]3(C)CCC(=O)NC[C@@H](C)OP(=O)([O-])O[C@H]4[C@@H](O)[C@H](O[C@@H]4CO)N4/C=[N+](\C5=CC(C)=C(C)C=C54)[Co-3]456(C[C@H]7O[C@@H](N8/C=N\C9=C8N=CN=C9N)[C@H](O)[C@@H]7O)N1C3=C(C)C1=[N+]4/C(=C\C3=[N+]5/C(=C(/C)C4=[N+]6[C@]2(C)[C@@](C)(CC(N)=O)[C@@H]4CCC(N)=O)[C@@](C)(CC(N)=O)[C@@H]3CCC(N)=O)C(C)(C)[C@@H]1CCC(N)=O.[NH3+][C@@H](CCC(=O)N[C@@H](CS)C(=O)NCC(=O)[O-])C(=O)[O-]>>NC1=NC=NC2=C1/N=C\N2[C@@H]1O[C@H](CSC[C@H](NC(=O)CC[C@H]([NH3+])C(=O)[O-])C(=O)NCC(=O)[O-])[C@@H](O)[C@H]1O.[H][C@]12[C@H](CC(N)=O)[C@@]3(C)CCC(=O)NC[C@@H](C)OP(=O)([O-])O[C@H]4[C@@H](O)[C@H](O[C@@H]4CO)N4/C=[N+](\C5=CC(C)=C(C)C=C54)[Co-4]456N1/C3=C(/C)C1=[N+]4/C(=C\C3=[N+]5/C(=C(/C)C4=[N+]6[C@]2(C)[C@@](C)(CC(N)=O)[C@@H]4CCC(N)=O)[C@@](C)(CC(N)=O)[C@@H]3CCC(N)=O)C(C)(C)[C@@H]1CCC(N)=O.*N[C@@H](*)C(*)=O.[H+]
Status: approved, chemically balanced.
Specific form of: apo-[alkylcobalamin reductase] + an R-cob(III)alamin + glutathione = cob(I)alamin-[alkylcobalamin reductase] + an S-substituted glutathione + H(+) (RHEA:40719)

Enzymes curated in Swiss-Prot (5 proteins, 5 organisms):
- Homo sapiens (Human): MMACHC, Cyanocobalamin reductase / alkylcobalamin dealkylase (Q9Y4U1; physiological direction left-to-right; experimental; PMID:19801555)
- Bos taurus (Bovine): MMACHC, Cyanocobalamin reductase / alkylcobalamin dealkylase (Q5E9C8; physiological direction left-to-right; by similarity)
- Danio rerio (Zebrafish) (Brachydanio rerio): mmachc, Cyanocobalamin reductase / alkylcobalamin dealkylase (Q5RFU5; physiological direction left-to-right; by similarity)
- Gallus gallus (Chicken): MMACHC, Cyanocobalamin reductase / alkylcobalamin dealkylase (Q5ZL21; physiological direction left-to-right; by similarity)
- Mus musculus (Mouse): Mmachc, Cyanocobalamin reductase / alkylcobalamin dealkylase (Q9CZD0; physiological direction left-to-right; by similarity)

Literature: PMID:19801555
